abscisic acid biosynthesis shunt (MetaCyc pathway; reactions matched in BKMS-react)

1. (+)-trans-abscisic aldehyde + dioxygen + reduced [NADPH-hemoprotein reductase] = 2-trans-abscisate + H2O + oxidized [NADPH-hemoprotein reductase] + H+
   enzyme: no enzyme assigned
   note: This reaction was not fully characterized. In tomato, feeding experiments with radio labeled ABA-alcohol and O2 showed the formation of ABA, which was inhibited by CO and thus indicated the involvement of a P450 monooxygenase |CITS: [16668451]|.; natural substrates, generic, protein
   ids: MetaCyc RXN-19715
2. trans-abscisic alcohol + reduced [NADPH-hemoprotein reductase] + dioxygen = (+)-trans-abscisic aldehyde + oxidized [NADPH-hemoprotein reductase] + H2O
   enzyme: no enzyme assigned
   note: This reaction was not fully characterized. In tomato, feeding experiments with radio labeled ABA-alcohol and O2 showed the formation of ABA, which was inhibited by CO and thus indicated the involvement of a P450 monooxygenase |CITS: [16668451]|.; natural substrates, generic, protein
   ids: MetaCyc RXN-19716
3. cis-abscisic alcohol + reduced [NADPH-hemoprotein reductase] + dioxygen = (+)-cis-abscisic aldehyde + oxidized [NADPH-hemoprotein reductase] + H2O
   enzyme: no enzyme assigned
   note: This reaction was not fully characterized. In tomato, feeding experiments with radio labeled ABA-alcohol and O2 showed the formation of ABA, which was inhibited by CO and thus indicated the involvement of a P450 monooxygenase |CITS: [16668451]|.; natural substrates, generic, protein
   ids: MetaCyc RXN-19717
4. (+)-cis-abscisic aldehyde + reduced [NADPH-hemoprotein reductase] + dioxygen = 2-cis-abscisate + oxidized [NADPH-hemoprotein reductase] + H2O + H+
   enzyme: no enzyme assigned
   note: This reaction was not fully characterized. In tomato, feeding experiments with radio labeled ABA-alcohol and O2 showed the formation of ABA, which was inhibited by CO and thus indicated the involvement of a P450 monooxygenase |CITS: [16668451]|.; natural substrates, generic, protein
   ids: MetaCyc RXN-19718
5. (+)-cis-abscisic aldehyde + reduced two electron carrier = cis-abscisic alcohol + oxidized electron carrier
   enzyme:  (EC 1.1.1)
   note: natural substrates, generic
   ids: MetaCyc RXN4FS-20
6. cis-abscisic alcohol = trans-abscisic alcohol
   enzyme:  (EC 5.2.1)
   note: natural substrates
   ids: MetaCyc RXN4FS-21
Gene names in square brackets are Swiss-Prot proteins with that EC number.